Mechanistic illustration of mushrooms and their bioactive compounds in lung cancer via autophagy modulation
Mushrooms as potent autophagy modulators in cancer therapy: Current evidence and therapeutic prospects. Md. Mahmudul Hasan, et al. Cancer Pathog Ther. 2026 Jul;4(4). PMC12992099, F3

Mechanistic illustration of mushrooms and their bioactive compounds in lung cancer via autophagy modulation. Medicinal mushrooms such as L. edodes, G. lucidum, and C. militaris induce autophagy in NSCLC cells by targeting the PI3K/Akt/mTOR and AMPK pathways. Their bioactive constituents modulate key autophagy markers, enhancing autophagic flux and demonstrating potential as anticancer agents. Akt: Protein kinase B; AMPK: AMP-activated protein kinase; LC3-II: Microtubule-associated protein 1A/1B-light chain 3, form II; mTOR: Mammalian target of rapamycin; PI3K: Phosphoinositide 3-kinase; ULK1: Unc-51-like autophagy activating kinase 1

Automatic matches of the figure's words to Homo sapiens gene names (unchecked): MTOR, ATG3, ATG7, ATG13
